iECO26_1355: Extracellular exchange
Organism: Escherichia coli O26:H11 str. 11368
384 reactions.

Boundary reactions, extracellular space, leaves the system: L-alanine-D-glutamate; L-alanine-D-glutamate-meso-2,6-diaminoheptanedioate; 5-Dehydro-D-gluconate; L-alanine-D-glutamate-meso-2,6-diaminoheptanedioate-D-alanine; 5-Methylthio-D-ribose; L-alanine-L-glutamate; Acetate; Acetoacetate; Acetaldehyde; N-Acetyl-D-galactosamine; N-Acetyl-D-galactosamine 1-phosphate; (R)-Propane-1,2-diol; (S)-Propane-1,2-diol; 1,4-alpha-D-glucan; 1,5-Diaminopentane; 2',3'-Cyclic AMP; 2',3'-Cyclic CMP; 2',3'-Cyclic GMP; 2',3'-Cyclic UMP; 2,3-diaminopropionate; Meso-2,6-Diaminoheptanedioate; 2-Dehydro-3-deoxy-D-gluconate; 3,4-Dihydroxyphenylacetaldehyde; Doxorubicin; DTMP; DUMP; Deoxyuridine; (enterobacterial common antigen)x4 core oligosaccharide lipid A; Phosphoethanolamine KDO(2)-lipid (A); Enterochelin; Ethanolamine; Ethanesulfonate; Ethanol; D-Fructose 6-phosphate; Formaldehyde; 3 AMP; 3 CMP; Guanosine 3 phosphate; 3-hydroxycinnamic acid; 3-Hydroxypropanoate; 3-(3-hydroxy-phenyl)propionate; 3 UMP; 4-Aminobutanoate; 4-Hydroxyphenylacetaldehyde; Fe(III)dicitrate; Ferric 2,3-dihydroxybenzoylserine; Fe(III)hydroxamate; N-Acetyl-D-glucosamine; Fe(III)hydoxamate, unloaded; Ferrichrome; Ferrichrome minus Fe(III); L-Homoserine; Hexanoate (n-C6:0); Hypoxanthine; Fe-enterobactin; N-Acetyl-D-glucosamine 1-phosphate; Generic ferrioxamine-Fe-III; Ferroxamine minus Fe(3); L-Idonate; L-Isoleucine; IMP; Indole; Myo-Inositol; Inosine; Formate; D-Fructose; Fructoselysine; D-Fructuronate; L-Fucose; Fumarate; Fusidic acid; Isethionic acid; KDO(2)-lipid IV(A); D-Lactate; D-Glucose 1-phosphate; Sn-Glycero-3-phosphocholine; N-Acetyl-D-mannosamine; Sn-Glycero-3-phosphoethanolamine; Glycerophosphoglycerol; L-Lactate; Lactose; L-Leucine; Sn-Glycero-3-phospho-1-inositol; N-Acetylmuramate; Glycerophosphoserine; D-Glucose 6-phosphate; KDO(2)-lipid (A); Cold adapted KDO(2)-lipid (A); Lipoate; L-Lysine; D-Galactose; Beta D-Galactose; N-Acetylneuraminate; Alpha-D-Galactose 1-phosphate; D-Galactarate; L-Lyxose; D-Malate; L-Malate; Maltose; D-Galactonate; L-Galactonate; Galactitol; D-Galacturonate; Maltohexaose; Maltopentaose; 4-Amino-4-deoxy-L-arabinose modified core oligosaccharide lipid A; Maltotriose; Maltotetraose; D-Mannose; D-Glucosamine; D-Glucosamine 6-phosphate; Gamma-butyrobetaine; D-Mannose 6-phosphate; GDP; 2(alpha-D-Mannosyl)-D-glycerate; O-Acetyl-L-serine; Melibiose; D-Gluconate; Methanol; Adenine; D-Methionine; L-Methionine; D-Glucarate; D-Glucuronate; L-methionine-R-sulfoxide; D-Glucuronate 1-phosphate; Adenosine; L-Glutamine; L-Methionine Sulfoxide; Adenosylcobalamin; Minocycline; Myo-Inositol hexakisphosphate; S-Methyl-L-methionine; D-Mannitol; L-Glutamate; Glycine; D-Glyceraldehyde; Glycine betaine; Glycerol; (R)-Glycerate; Glycerol 2-phosphate; Glycerol 3-phosphate; Methanesulfonate; Silver; Nitrous oxide; Nicotinate; Glycolate; GMP; Guanosine; Oxidized glutathione.
Boundary reactions, extracellular space, leaves the system: Agmatine; Reduced glutathione; GTP; NMN; 2-Oxoglutarate; Nitric oxide; Nitrite; Guanine; Hydrogen; Nitrate; Novobiocin; Beta-Alanine; (O16 antigen)x4 core oligosaccharide lipid A; Superoxide anion; Octadecanoate (n-C18:0); Octadecenoate (n-C18:1); Hydrogen peroxide; Hydrogen sulfide; Hepta-acylated core oligosaccharide lipid A (E. coli); Hepta-acylated KDO(2)-lipid (A); Hexadecanoate (n-C16:0); Hexadecenoate (n-C16:1); Mercury charged 2; Octanoate (n-C8:0); Ornithine; Orotate; L-Histidine; D-Alanine; Phenylacetaldehyde; Phenethylamine; L-Phenylalanine; L-Alanine; Protoheme; (R)-Pantothenate; Pyruvate; Quinate; Alpha-D-Ribose 5-phosphate; Rifampin; Propionate (n-C3:0); D-Alanyl-D-alanine; Propanal; Phenylpropanoate; Phosphonate; D-Ribose; L-Rhamnose; D-Sorbitol; L-Proline; D-Allose; L-Prolinylglycine; Psicoselysine; O-Phospho-L-serine; Putrescine; D-Serine; L-Serine; Shikimate; Sulfur dioxide; Sulfite; Pyridoxamine; Pyridoxal; Pyridoxine; Allantoin; Spermidine; Succinate; AMP; Sucrose; Sulfoacetate; N-Acetyl-D-glucosamine(anhydrous)N-Acetylmuramic acid; D-tartrate; L-tartrate; Taurine; Thiocyanate; L-Arabinose; Thiamin; L-Threonine; L-Threonine O-3-phosphate; Thymine; Thymidine; Trimethylamine; Trimethylamine N-oxide; Trehalose; Arbutin; L-Tryptophan; Thiosulfate; Tetradecanoate (n-C14:0); Aerobactin minus Fe3; Tetradecenoate (n-C14:1); Tetracycline; Aerobactin; Tyramine; L-Tyrosine; L-Arginine; Phosphotyrosine; UDP-N-acetyl-D-glucosamine; UDP-N-acetyl-D-galactosamine; UDPglucose; UDPgalactose; UDP-D-glucuronate; UMP; Uracil; L-Ascorbate; Urea; Uridine; L-Valine; Xanthine; Xanthosine 5'-phosphate; L-Asparagine; Xanthosine; D-Xylose; L-Xylulose; Arsenite; L-Aspartate; Biotin; Butyrate (n-C4:0); Butanesulfonate; Cobinamide; Cadmium; Cys Gly; Choline; N,N'-diacetylchitobiose; Citrate; Chloramphenicol; CMP; Core oligosaccharide lipid A; Core oligosaccharide lipid A diphosphate; Coprogen; Coprogen unloaded (no Fe(III)); L-Carnitine; D-Carnitine; Cytosine; Cu+; Hydrogen cyanide; Cyanate; D-Cysteine; L-Cysteine; Cytidine; Deoxyadenosine; DAMP; Decanoate (n-C10:0); DCMP; Deoxycytidine; Dodecanoate (n-C12:0); DGMP; Deoxyguanosine; Dihydroxyacetone; DIMP C10H12N4O7P; Deoxyinosine; Dimethyl sulfide; Dimethyl sulfoxide; Dopamine; Ferrioxamine-B.
Boundary reactions, extracellular space, leaves the system: Tricarballylate; Trithionate; 4-Hydroxy-L-threonine; Ferrioxamine-E-fe; Ferrioxamine-E; Phosphoenolpyruvate; 2-3-dihydroxybenzoylserine trimer; Tetrathionate; Ferrioxamine-B-fe; Salmochelin-S4; D-Tagatose; Oxaloacetate; Salmochelin-S2-Fe-III; 4-Hydroxyphenylacetate; L Cystine; 4-Aminobenzoate; 2-3-dihydroxybenzoylserine trimer-Fe-III; Deoxyribose; Cis-Aconitate; Salmochelin-S4-Fe-III; D-Glycerate 2-phosphate; Isocitrate; Formamide; Membrane LPS mixture; Salmochelin-SX; 2-Aminoethylphosphonate; O-antigen-x20-core-oligosaccharide-lipid-A; Diacetyl C4H6O2; Residual-atoms-of-reaction-DMBZIDSYN; Ferrioxamine-G-fe; Cellobiose; Salicin; R R 2 3 Butanediol C4H10O2; Ribitol; Salmochelin-S2; N Ribosylnicotinamide; Aminoimidazole-riboside; 1-deoxy-D-xylulose; D Galactosamine; 3-Phospho-D-glycerate; Benzoate; 1,3-Propanediol; D-Arabitol; Undecaprenyl diphosphate galactose-rhamnose-mannose-abequose; Undecaprenyl diphosphate galactose-rhamnose-mannose-abequose-acetyl; L-gulonate; Ferrioxamine-G; Iron; KO-KDO-LIPID A; 3 Hydroxyphenylacetic acid; Raffinose; O6 antigen x4 core oligosaccharide lipid A; 4 Hydroxyphenylacetic acid; D Arabinose; 3 Nitrotyramine; 6 Aminopenicillanic acid; Penicillin G; Phenylacetic acid.
Boundary reactions, extracellular space, both ways: Fe2+; Iron (Fe3+); Potassium; D-Glucose; Magnesium; Manganese; Molybdate; Sodium; Ammonium; Nickel; H+; O2; H2O; Phosphate; Selenate; Selenite; Sulfate; Tungstate; Zinc; Calcium; Cob(I)alamin; Chloride; CO2; Co2+; Copper.
Boundary reactions, extracellular space, closed by default: Chitobiose.